MNXR207306: reaction in the MetaNetX namespace

Reaction: PMF [side 1] + L-histidine [side 2] + L-citrulline [side 1] = PMF [side 2] + L-histidine [side 1] + L-citrulline [side 2]
Mass and charge balanced. Transport between compartments.
Compounds:
- PMF (MNXM01; mnx:PMF), H, charge 1, SMILES [H+]
- L-histidine (MNXM1107769; chebi:57595), C6H9N3O2, charge 0, SMILES [NH3+][C@@H](CC1=CNC=N1)C(=O)[O-]
- L-citrulline (MNXM1582139; vmhM:citr_L), C6H13N3O3, charge 0, SMILES NC(=O)NCCC[C@H]([NH3+])C(=O)[O-]

The same reaction in each source database:
- VMH r2409: h [cytosol] + L-citrulline [cytosol] + L-histidine [mitochondrion] => h [mitochondrion] + L-citrulline [mitochondrion] + L-histidine [cytosol]
